SBML model, repository matthiaskoenig/sbmlutils: time_series.ode

XPP model
This model was converted from XPP ode format to SBML using sbmlutils-0.1.5a6.
################################################################################################################################### # Rate equations for AD model used in "Large Extracellular Space Leads to [...] Ischemic Injury [...]" by Hubel, Ullah and Andrew # ################################################################################################################################### # membrane potential 'V' in [mV] # # gating variables 'n/h' in [1] # # intracellular ion concentrations 'ki,cli' in [mM=mMol/l] # # amount of potassium exchanged with external reservoir 'dnk' in [fmol] # # rates of change 'X_DOT' in [.../msec] # # (factor 1000. converts to seconds) # #################################################################################### V' = 1000. * V_DOT n' = 1000. * N_DOT h' = 1000. * H_DOT
ki' = 1000. * KI_DOT cli' = 1000. * CLI_DOT dnk' = 1000. * DNK_DOT
#################################### # Physiological initial conditions # #################################### init v=-67.056664 init n=0.070174225 init h=0.97820824
init ki=128.56937 init cli=10.061391 init dnk=0
######################################## # Extracellular volume 'vle' in [um^3] # ######################################## #par vle=720 par vle=3700
############################################################################################################### # Interruption of pumping and diffusive vascular potassium regulation after 50sec and for 'delta_pmp/dif' sec # ############################################################################################################### par delta_pmp=200 par delta_dif=200 max_p = (heav(50-t) + heav(t-50-delta_pmp)) * 6.8 lambda = (heav(50-t) + heav(t-50-delta_dif)) * 3.0e-5
################################### # Hodgkin-Huxley gating functions # ################################### AN = 0.01 * (v + 34.0) / (1.0 - exp(-0.1 * (v + 34.0))) BN = 0.125 * exp(-(v + 44.0) / 80.0) AM = 0.1 * (v + 30.0) / (1.0 - exp(-0.1 * (v + 30.0))) BM = 4.0 * exp(-(v + 55.0) / 18.0) AH = 0.07 * exp(-(v + 44.0) / 20) BH = 1.0 / (1.0 + exp(-0.1 * (v + 14.0))) M = AM / (AM + BM)
##################################### # ion concentrations in [mM=mMol/l] # ##################################################################### # intracellular sodium 'NAI' from electroneutrality # # extracellular concentrations 'NAE,KE,CLE' from mass conservation # # normal resting values 'ki0,ke0 ...' given # ##################################################################### vli = 2160 ki0 = 128.56935 ke0 = 3.9962559 nai0 = 25.279156 nae0 = 126.84917 cli0 = 10.055541 cle0 = 124.71021
NAI = nai0 + ki0 - ki - cli0 + cli NAE = nae0 + (nai0 - nai) * vli/vle KE = ke0 + (ki0 - ki ) * vli/vle + dnk/vle * 1e3 CLE = cle0 + (cli0 - cli) * vli/vle
############################# # Nernst potentials in [mV] # ############################# EK = 26.64 * log(ke / ki) ENA = 26.64 * log(nae / nai) ECL =-26.64 * log(cle / cli)
############################################################################ # different types of 'l'eak and 'g'ated currents 'I(ION)_l/g' in [uA/cm^2] # # different channel conductances 'g(ion)_l/g' in [mS/cm^2] # # Na/K-exchange pump current 'IP' in [uA/cm^2] # ############################################################################ gna_l = 0.0175 gna_g = 100. gk_l = 0.05 gk_g = 40. gcl_l = 0.05
INA_l = gna_l * (v - ENA) INA_g = gna_g * M**3 * h * (v - ENA) IK_l = gk_l * (v - EK) IK_g = gk_g * n**4 * (v - EK) ICL_l = gcl_l * (v - ECL) IP = max_p / (1.0 + exp((25 - nai)/3.)) / (1. + exp(5.5 - ke))
INA = INA_l + INA_g + 3. * IP IK = IK_l + IK_g - 2. * IP
####################################################################################### # Vascular potassium regulation as diffusive coupling to extracellular bath reservoir # ####################################################################################### # baseline potassium concentration 'k_bth' in [mM] # # coupling strength 'lambda' in [mM/msec] # # factor 1e-3 to convert diffusive flux 'J_diff' to [fMol/msec] # ################################################################### k_bth = 4 J_diff = lambda * vle * (k_bth - ke) * 1e-3
############################# # Full list of change rates # ########################################################## # membrane capacitance 'C' in [uF/cm^2] # # conversion factor 'conv' in [XXX] # # conventional time scale parameter 'phi' in [1/msec] # ########################################################## c = 1 conv = 9.55589e-2 phi = 3
V_DOT = -1. / c * (INA + IK + ICL_l) N_DOT = phi * (AN * (1 - n) - BN * n) H_DOT = phi * (AH * (1 - h) - BH * h)
KI_DOT = -CONV/vli * IK CLI_DOT = CONV/vli * ICL_l DNK_DOT = J_diff
#################################################### # auxiliary variables for data output and plotting # #################################################### aux _ki = ki aux _ke = KE aux _nai = NAI aux _nae = NAE aux _cli = cli aux _cle = CLE
aux _EK = EK aux _ENA = ENA aux _ECL = ECL
aux _MAX_P = max_p
######################## # Numerical parameters # ######################## @ meth=stiff @ dt=5e-4 @ maxstor=10000000, bounds=10000000 @ total=1000 @ bell=0
################# # Plot settings # ########################################################### # '_MAX_P' as a guide to the eye to see pump interruption # ########################################################### @ xhi=1000 @ nplot=4, yp1=v, yp2=_EK, yp3=_ENA, yp4=_MAX_P, ylo=-150, yhi=160
done
This file has been produced by sbmlutils.
Copyright © 2017 Matthias Koenig
Redistribution and use of any part of this model, with or without modification, are permitted provided that the following conditions are met:
Redistributions of this SBML file must retain the above copyright notice, this list of conditions and the following disclaimer.
Redistributions in a different form must reproduce the above copyright notice, this list of conditions and the following disclaimer in the documentation and/or other materials provided with the distribution.


Rules and equations
- d(V)/dt = 1000 * V_DOT
- d(n)/dt = 1000 * N_DOT
- d(h)/dt = 1000 * H_DOT
- d(ki)/dt = 1000 * KI_DOT
- d(cli)/dt = 1000 * CLI_DOT
- d(dnk)/dt = 1000 * DNK_DOT
- max_p = (heav(50 - t) + heav(t - 50 - delta_pmp)) * 6.8
- lambda = (heav(50 - t) + heav(t - 50 - delta_dif)) * 3e-05
- AN = 0.01 * (v + 34) / (1 - exp((-0.1) * (v + 34)))
- BN = 0.125 * exp((-(v + 44)) / 80)
- AM = 0.1 * (v + 30) / (1 - exp((-0.1) * (v + 30)))
- BM = 4 * exp((-(v + 55)) / 18)
- AH = 0.07 * exp((-(v + 44)) / 20)
- BH = 1 / (1 + exp((-0.1) * (v + 14)))
- M = AM / (AM + BM)
- vli = 2160
- ki0 = 128.569
- ke0 = 3.99626
- nai0 = 25.2792
- nae0 = 126.849
- cli0 = 10.0555
- cle0 = 124.71
- NAI = nai0 + ki0 - ki - cli0 + cli
- NAE = nae0 + (nai0 - nai) * vli / vle
- KE = ke0 + (ki0 - ki) * vli / vle + dnk / vle * 1000
- CLE = cle0 + (cli0 - cli) * vli / vle
- EK = 26.64 * log10(ke / ki)
- ENA = 26.64 * log10(nae / nai)
- ECL = (-26.64) * log10(cle / cli)
- gna_l = 0.0175
- gna_g = 100
- gk_l = 0.05
- gk_g = 40
- gcl_l = 0.05
- INA_l = gna_l * (v - ENA)
- INA_g = gna_g * M^3 * h * (v - ENA)
- IK_l = gk_l * (v - EK)
- IK_g = gk_g * n^4 * (v - EK)
- ICL_l = gcl_l * (v - ECL)
- IP = max_p / (1 + exp((25 - nai) / 3)) / (1 + exp(5.5 - ke))
- INA = INA_l + INA_g + 3 * IP
- IK = IK_l + IK_g - 2 * IP
- k_bth = 4
- J_diff = lambda * vle * (k_bth - ke) * 0.001
- c = 1
- conv = 0.0955589
- phi = 3
- V_DOT = (-1) / c * (INA + IK + ICL_l)
- N_DOT = phi * (AN * (1 - n) - BN * n)
- H_DOT = phi * (AH * (1 - h) - BH * h)
- KI_DOT = (-CONV) / vli * IK
- CLI_DOT = CONV / vli * ICL_l
- DNK_DOT = J_diff
- _ki = ki
- _ke = KE
- _nai = NAI
- _nae = NAE
- _cli = cli
- _cle = CLE
- _EK = EK
- _ENA = ENA
- _ECL = ECL
- _MAX_P = max_p

Functions
- max(x, y) = {x if x > y; otherwise y}
- min(x, y) = {x if x < y; otherwise y}
- heav(x) = {0 if x < 0; 1 if x > 0}

Parameters
v = -67.0567; n = 0.0701742; h = 0.978208; ki = 128.569; cli = 10.0614; dnk = 0; vle = 3700; delta_pmp = 200; delta_dif = 200; V